Variant: COMP mutation
KEGG variant 1311v1, Homo sapiens
Type: Loss of function
Gene: COMP  cartilage oligomeric matrix protein precursor

Variations:
mutations; OmimVar: 600310

Networks:
Cytoskeleton in muscle cells (nt06539)
Integrin signaling (nt06548)

Diseases:
Multiple epiphyseal dysplasia (H00476)
Pseudoachondroplasia (H00477)
Familial carpal tunnel syndrome (H00798)

References:
Kleerekoper Q et al. Disease-causing mutations in cartilage oligomeric matrix protein cause an unstructured Ca2+ binding domain. J Biol Chem 277:10581-9 (2002) PMID:11782471
Li C et al. Mutations in COMP cause familial carpal tunnel syndrome. Nat Commun 11:3642 (2020) PMID:32686688
